Curated chemical-gene interactions, Comparative Toxicogenomics Database
Organism: Homo sapiens

Interactions in context:
- the compound inhibits the reaction [UGT1A4 protein binds to and results in increased glucuronidation of 4-biphenylamine] (PMID 17080401)
- the compound inhibits the reaction [UGT1A4 protein results in increased glucuronidation of Trifluoperazine] (PMID 25448279, 33290829)
- [the compound results in decreased activity of UGT1A4 protein] which results in decreased glycosylation of senecionine (PMID 20092275)

Compound: hecogenin (MeSH C007908)
